Plomestane (USAN/INN)
KEGG drug D03749

Properties:
Formula: C21H26O2
Exact mass: 310.1933
Mol weight: 310.4299

Efficacy:
Antineoplastic, Estrogen biosynthesis inhibitor

Targets:
CYP19A1 (ARO)

Pathways of the targets:
Steroid hormone biosynthesis (hsa00140)

Class:
Antineoplastic
DG01596  Aromatase inhibitor

Classification:
Drug groups > Antineoplastic > DG01596  Aromatase inhibitor
Target-based classification of drugs > Enzymes > Oxidoreductases (EC1) > Cytochrome P450 > CYP19A1 (ARO)

Comment:
Aromatase inhibitor

Cross-references:
CAS: 77016-85-4
PubChem: 17397838
LigandBox: D03749
NIKKAJI: J390.645K
